Regulation of Atm pathway genes after Rif-Phen-MCT
Perturbations in Ataxia Telangiectasia Mutant Signaling Pathways After Drug-Induced Acute Liver Failure and Their Reversal During Rescue of Animals by Cell Therapy. Sriram Bandi, et al. Am J Pathol. 2011 Jan;178(1):161-174. PMC3069839, F5

Regulation of Atm pathway genes after Rif-Phen-MCT. A: Expression of genes in normal liver from the array of 84 genes studied ( describes gene symbols). Genes in gray boxes were absent from the array studied. Genes in pink boxes were expressed. B: Down-regulated genes (green boxes) and up-regulated genes (red boxes) compared with normal liver 3 days after Rif-Phen-MCT. These changes in gene expression were similar 1 or 7 days after drug treatments. In particular, Atm expression declined with evidence for impaired protection against DNA damage, leading to activation of p21 and growth-arrest of damaged cells. Specific pathways in differentially expressed gene lists were mapped (PathwayStudio 5.0; Aridane Genomics, Rockville, MD).

Candidate Homo sapiens genes, from OCR of the figure and alias matching: ATM, CHEK2, MDM2, IK, TP53, JUN, BRCA1, TP73
Candidate Mus musculus genes, from OCR of the figure and alias matching: Atm, Chek2, Mdm2, Ik, Jun, Brca1
